Pretilachlor
KEGG compound C14517

Properties
* Formula: C17H26ClNO2
* Exact mass: 311.1652
* Mol weight: 311.84

Classification
* Pesticides > Pesticides > Herbicides > Anilide herbicides

Cross-references
* CAS: 51218-49-6
* PubChem: 17395517
* PDB-CCD: S6T[PDBj]
* NIKKAJI: J1.899F
